Organism: Encephalitozoon cuniculi (strain GB-M1) (Microsporidian parasite)

Sub-pathway: N-acetyl-alpha-D-glucosamine 1-phosphate from alpha-D-glucosamine 6-phosphate (route I)
Step 2 of 2: Probable phosphoacetylglucosamine mutase, gene PCM1 (ECU01_0650), UniProt Q8SSL7, EC 5.4.2.3
  N-acetyl-alpha-D-glucosamine 1-phosphate = N-acetyl-D-glucosamine 6-phosphate [RHEA:23804]
  Cofactors: Mg(2+)
  Evidence for the pathway: by similarity

Sub-pathway: UDP-N-acetyl-alpha-D-glucosamine from N-acetyl-alpha-D-glucosamine 1-phosphate
Step 1 of 1: Probable UDP-N-acetylglucosamine pyrophosphorylase, gene UAP1 (ECU11_1780), UniProt Q8SQS1, EC 2.7.7.23
  N-acetyl-alpha-D-glucosamine 1-phosphate + UTP + H(+) = UDP-N-acetyl-alpha-D-glucosamine + diphosphate [RHEA:13509]
  Location: Cytoplasm

Sub-pathway: alpha-D-glucosamine 6-phosphate from D-fructose 6-phosphate
Step 1 of 1: Glutamine--fructose-6-phosphate aminotransferase [isomerizing], gene GFA1 (ECU07_1280), UniProt Q8SRI2, EC 2.6.1.16
  D-fructose 6-phosphate + L-glutamine = D-glucosamine 6-phosphate + L-glutamate [RHEA:13237]
  Function: Involved in amino sugar synthesis (formation of chitin, supplies the amino sugars of asparagine-linked oligosaccharides of glycoproteins).

Pathway: UDP-N-acetyl-alpha-D-glucosamine biosynthesis (nucleotide-sugar biosynthesis) in Encephalitozoon cuniculi (strain GB-M1) (Microsporidian parasite).
